Relations of Homo sapiens PRDX3 in Comparative Toxicogenomics Database, through Pathway Commons
Pathway Commons computed the links between genes from records about chemicals. Many just mean that two genes share a chemical or a treatment in the cited papers.

PRDX3 changes the state of PARP1 [PMID 19408305].
PRDX3 has its expression controlled by CARM1 [PMID 23699174]; INS [PMID 28628672]; PRDX4 [PMID 20446767]; PRMT1 [PMID 23699174].
PRDX3 has its state changed by ABCC1 [PMID 12018890, 19408305, 23052202]; AQP7 [PMID 11972053, 32406909]; AQP9 [PMID 11972053, 15336539, 16968895, 19100828, 19341753, 19408305 and 3 more]; AS3MT [PMID 28537708, 32406909]; CSF3 [PMID 19408305, 22940758]; CTSL [PMID 23968587, 32406909]; GSTO1 [PMID 16930657, 32406909]; OGA; PNP [PMID 12928150, 19248796, 32406909]; SLC2A1 [PMID 17064664, 19408305]; SLCO1B1 [PMID 16479312, 32406909].
PRDX3 is affected by (+)-catechin [PMID 35883890]; 1,1'-azobis(N,N-dimethylformamide) [PMID 26975474]; 1-chloro-2,4-dinitrobenzene [PMID 17374397, 18789312, 26975474]; 17beta-hydroxy-17-methylestra-4,9,11-trien-3-one [PMID 17440980]; 2,2',4,4'-Tetrabromodiphenyl ether [PMID 37385330]; 2,3,7,8-tetrachlorodibenzodioxine [PMID 21215274, 23152189]; 2-amino-14,16-dimethyloctadecan-3-ol [PMID 32044396]; 3-isobutyl-1-methyl-7H-xanthine [PMID 28628672]; 4,4'-sulfonyldiphenol [PMID 31601247, 31945527, 34186270]; Acetylglucosamine [PMID 18047607]; Arsenic Trioxide [PMID 19364129, 19408305, 22521957, 26975474]; Bisphenol B [PMID 34186270]; N(alpha)-methyl-L-tryptophan [PMID 31054353]; N-acetyl-L-cysteine [PMID 22761781]; N-methyl-4-phenylpyridinium [PMID 24675778]; T-2 toxin [PMID 34581912]; acrolein [PMID 19135121]; all-trans-retinoic acid [PMID 33167477]; aminoglutethimide [PMID 26102013]; antimycin A [PMID 33512557]; arsenite(3-) [PMID 32406909]; auranofin [PMID 18789312, 21355852, 26975474]; benzo[a]pyrene [PMID 27901495]; bisphenol A [PMID 25181051, 30903817, 33670352, 37567409]; bisphenol F [PMID 28628672, 34186270].
PRDX3 is affected by butyric acid [PMID 34581912]; cadmium sulfide [PMID 27866839]; chloropicrin [PMID 26352163, 28476498]; chromium(6+) [PMID 19703554, 21237240, 28077780, 29069462]; copper(II) sulfate [PMID 19549813]; crystal violet [PMID 22761781]; cyclosporin A [PMID 20106945, 25562108]; deguelin [PMID 33512557]; dexamethasone [PMID 28628672]; dicrotophos [PMID 28302478]; dioxygen [PMID 35883890]; dopamine [PMID 24675778]; endosulfan [PMID 26615145]; enzyme inhibitor [PMID 23301498]; eugenol [PMID 17374397]; fluvastatin [PMID 16996129]; fulvestrant [PMID 31601247]; geraniol [PMID 27683099]; hydrogen peroxide [PMID 20044591, 23543738, 26975474, 34581912]; indometacin [PMID 28628672]; ivermectin [PMID 32959892]; lipopolysaccharide [PMID 21355852, 31059760]; methyl methanesulfonate [PMID 23649840]; methylmercury chloride [PMID 29581082]; nickel atom [PMID 23195993].
PRDX3 is affected by nickel sulfate [PMID 17374397]; paracetamol [PMID 29067470, 31059760]; paraquat [PMID 11697128, 21402726, 22996356]; peptidoglycan [PMID 21355852]; phenobarbital [PMID 19159669]; quercetin [PMID 21051700, 22996356]; rotenone [PMID 22016648, 33512557]; sodium arsenite [PMID 23699174]; streptozocin; sulforaphane; tamoxifen [PMID 14699072, 17555576]; thapsigargin [PMID 22378314]; thiostrepton [PMID 22761781]; tunicamycin [PMID 22378314]; vorinostat [PMID 17593366, 20543569, 27188386]; zinc oxide [PMID 19755143]; zoledronic acid [PMID 16996129].
PRDX3 is in a complex with G3BP1; MYC.